OptFlux repository model iLB1027: Folate biosynthesis
Organism: an organism that the file does not name
3 reactions and 3 genes.
The model file names no subsystems; reactions are grouped by the subsystem or pathway that their identifiers have in BiGG, VMH, KEGG or MetaCyc, so a group may be only a fragment of its pathway.

1. dihydropteroate synthetase (DHPS_c)
   2-Amino-7,8-dihydro-4-hydroxy-6-(diphosphooxymethyl)pteridine + 4-Aminobenzoate -> Diphosphate + Dihydropteroate  (cytoplasm)
   Genes: G_311925

2. 5,6,7,8-Tetrahydrofolate:NAD+ oxidoreductase (THFOR1_c), EC 1.5.1.3
   2 H+ + 2 NADH + Folate -> 2 NAD+ + 5,6,7,8-Tetrahydrofolate  (cytoplasm)
   Genes: G_310971 or G_300412

3. 5,6,7,8-Tetrahydrofolate:NADP+ oxidoreductase (THFOR2_c), EC 1.5.1.3
   2 H+ + Folate + 2 NADPH -> 2 NADP+ + 5,6,7,8-Tetrahydrofolate  (cytoplasm)
   Genes: G_310971 or G_300412

Genes: G_311925, G_310971, G_300412